Data on one enzyme class from the literature (BRENDA)
Reaction: S-adenosyl-L-methionine + tyramine = S-adenosyl-L-homocysteine + N-Methyltyramine
Natural substrates and products in Hordeum vulgare: involved in hordenine biosynthesis [Mann 1963]
Substrates and products in Hordeum vulgare: 4-chlorophenethylamine + S-adenosyl-L-methionine -> ? (29% of activity with tyramine) [Mann 1963]; beta-phenethanolamine + S-adenosyl-L-methionine -> ? (23% of activity with tyramine) [Mann 1963]; S-adenosyl-L-methionine + alpha-methyltyramine -> ? (i.e. paredrine, 53% of activity with tyramine) [Mann 1963]; S-adenosyl-L-methionine + tyramine -> N-methyltyramine + S-adenosyl-L-homocysteine (conversion rate is higher with (-)-L-diastereoisomer of methionine) [Mann 1963]
Cofactors in Hordeum vulgare: no cofactor requirement [Mann 1963]
Inhibitors (-) in Hordeum vulgare: Homotyramine [Mann 1963]; EDTA is not inhibitory [Mann 1963]; N-Methyltyramine [Mann 1963]; p-chloromercuribenzoate (strong) [Mann 1963]
KM in Hordeum vulgare: 0.02 mM for tyramine [Mann 1963]; 0.03 mM for S-adenosyl-L-methionine [Mann 1963]
Source tissue in Hordeum vulgare: root (of seedling) [Mann 1963]
pH optimum in Hordeum vulgare: 8.4 [Mann 1963]
Temperature optimum in Hordeum vulgare: 26 °C (assay at) [Mann 1963]
Thermal stability in Hordeum vulgare: 37 °C (heat-labile: 70% loss of activity after 10 min) [Mann 1963]
Storage in Hordeum vulgare: -18°C, addition of sucrose to a final concentration of 0.2 M, several weeks [Mann 1963]; 4°C, pH 7.0 and 5 mM 2-mercaptoethanol, several days [Mann 1963]
Oxidation stability in Hordeum vulgare: sulfhydryl compound necessary for stabilization [Mann 1963]
Purification in Hordeum vulgare: partial [Mann 1963]

Enzyme: EC 2.1.1.27: tyramine N-methyltransferase.
Class: Transferases > Transferring one-carbon groups > Methyltransferases
Synonyms: DIB O-methyltransferase (3,5-diiodo-4-hydroxy-benzoic acid), methyltransferase, tyramine N-, S-adenosyl-methionine:tyramine N-methyltransferase, tyramine methylpherase
KEGG pathways: Tyrosine metabolism
Protein in Hordeum vulgare: L. var. Betzes, barley [Mann 1963]

References:
[Mann 1963] Mann, J.D.; Mudd, S.H. Alkaloids and plant metabolism (1963), J. Biol. Chem., 238, 381-385.